Reaction: Pb(2+) [side 1] + H(+) [side 2] + ADP [side 2] + phosphate [side 2] = Pb(2+) [side 2] + ATP [side 2] + H2O [side 2]
Mass and charge balanced. Transport between compartments.
Compounds:
- Pb(2+) (MNXM1363628; chebi:49807), Pb, charge 2, SMILES [Pb+2]
- H(+) (MNXM1; mnx:PROTON), H, charge 1, SMILES [H+]
- ADP (MNXM40333; chebi:456216), C10H12N5O10P2, charge -3, SMILES NC1=NC=NC2=C1N=CN2[C@@H]1O[C@H](COP(=O)([O-])OP(=O)([O-])[O-])[C@@H](O)[C@H]1O
- phosphate (MNXM9; chebi:43474), HO4P, charge -2, SMILES [H]OP(=O)([O-])[O-]
- ATP (MNXM3; chebi:30616), C10H12N5O13P3, charge -4, SMILES NC1=NC=NC2=C1N=CN2[C@@H]1O[C@H](COP(=O)([O-])OP(=O)([O-])OP(=O)([O-])[O-])[C@@H](O)[C@H]1O
- H2O (WATER; mnx:WATER), H2O, charge 0, SMILES [H]O[H]

The same reaction in each source database:
- BiGG: ADP C10H12N5O10P2 [cytosol] + H+ [cytosol] + Phosphate [cytosol] + Pb2 [periplasm] = ATP C10H12N5O13P3 [cytosol] + H2O H2O [cytosol] + Pb2 [cytosol]
- MetaCyc: Pb2+ [inside] + ATP [inside] + H2O [inside] => Pb2+ [outside] + ADP [inside] + phosphate [inside] + H+ [inside]
- ModelSEED: H2O [inside] + ATP [inside] + Pb [inside] = ADP [inside] + Phosphate [inside] + H+ [inside] + Pb [outside]
- VMH: Water [cytosol] + ATP [cytosol] + Lead [cytosol] => h [cytosol] + ADP [cytosol] + hydrogenphosphate [cytosol] + Lead [extracellular]
- VMH: Water [cytosol] + ATP [cytosol] + Lead [cytosol] => h [cytosol] + ADP [cytosol] + hydrogenphosphate [cytosol] + Lead [periplasm]

Names: Lead Pb2 ABC transporter efflux periplasm; Lead (Pb+2) ABC transporter
EC numbers: 7.2.2
Source identifiers: BiGG PB2abcpp, MetaCyc TRANS-RXN-452, ModelSEED rxn10344, VMH PBt, VMH PBtpp
MetaNetX MNXR136339
